LncRNAs interact with various enzymes to regulate protein phosphorylation
Long noncoding RNAs regulating enzymatic reactions in cancer. Chang Hoon Shin, et al. Exp Mol Med. 2025 Aug;57(8). PMC12411633, F3

PTMs directly impact protein function. Protein phosphorylation, in particular, is essential for intracellular signaling pathways, and lncRNAs such as LINP1 can modulate phosphorylation dynamics. Notably, CamK-A plays a crucial role in the NF-κB pathway by binding to PNCK. These PTMs significantly affect cellular processes

Text mining of the figure suggests these Homo sapiens genes: LINP1, EIF2A, PNCK
